Causal activity model. Organism: Mus musculus.

1. activity of Cfh [mutant phenotype: PMID 17517971]
   is causally upstream of or within complement activation [mutant phenotype: PMID 17517971]

2. activity of Cfh [mutant phenotype: PMID 17517971]
   is causally upstream of or within visual perception [mutant phenotype: PMID 17517971]

3. activity of Cfh [mutant phenotype: PMID 17517971]
   is causally upstream of or within kidney development [mutant phenotype: PMID 17517971]

4. activity of Cfh [mutant phenotype: PMID 17517971]
   is causally upstream of or within glomerulus development [mutant phenotype: PMID 17517971]

Gene products: Cfh

Model: Cfh PMID:17517971